ANKRA2 (Homo sapiens): relations recorded in Comparative Toxicogenomics Database
Gene-to-gene relations here were derived automatically, often by joining two papers through a shared chemical. They need not mean that one gene acts on the other.

ANKRA2 has its expression controlled by NOG [PMID 27188386]; PIK3CA [PMID 20453058].
ANKRA2 is affected by (-)-demecolcine [PMID 23649840]; 17beta-estradiol [PMID 31614463]; 2-methylcholine [PMID 21179406]; CGP 52608 [PMID 28238834]; Lactic Acid [PMID 30851411]; N(alpha)-methyl-L-tryptophan [PMID 31054353]; Selenium [PMID 19244175]; Vincristine [PMID 23649840]; aflatoxin B1 [PMID 19770486, 20106945, 21632981, 21641981, 22100608, 27153756]; all-trans-retinoic acid [PMID 23724009]; benzo[a]pyrene [PMID 15034205, 20064835, 20106945, 21632981, 22316170]; benzo[a]pyrene diol epoxide I [PMID 20382639, 26238291]; bis(2-chloroethyl) sulfide [PMID 25102026]; chloroacetaldehyde [PMID 25596134]; cidofovir anhydrous [PMID 25596134]; cisplatin [PMID 25596134, 27392435]; clodronic acid [PMID 25596134]; cyclosporin A [PMID 25596134]; dicrotophos [PMID 28302478]; dioxygen [PMID 25596134]; disodium selenite [PMID 24383545]; dorsomorphin [PMID 27188386]; ethyl methanesulfonate [PMID 23649840]; fenofibrate [PMID 25596134]; folic acid [PMID 24657277].
ANKRA2 is affected by formaldehyde [PMID 23649840]; hydrogen peroxide [PMID 23410634]; ifosfamide [PMID 25596134]; lead(0) [PMID 28903495]; menadione [PMID 23410634]; methotrexate [PMID 24657277]; methyl methanesulfonate [PMID 23649840, 26011545]; potassium chromate [PMID 22714537]; quercetin [PMID 21632981]; silicon dioxide [PMID 25895662]; tert-butyl hydroperoxide [PMID 23410634]; valproic acid [PMID 23179753, 25192806, 25979313, 26272509, 27188386]; zoledronic acid [PMID 25596134].
ANKRA2 is in a complex with RORA.